Organism: Schizosaccharomyces pombe (strain 972 / ATCC 24843) (Fission yeast)

Sub-pathway: pyridoxine 5'-phosphate from D-erythrose 4-phosphate
Step 3 of 5: Putative phosphoserine aminotransferase, gene SPAC1F12.07, UniProt Q10349, EC 2.6.1.52
  O-phospho-L-serine + 2-oxoglutarate = 3-phosphooxypyruvate + L-glutamate [RHEA:14329]
  4-(phosphooxy)-L-threonine + 2-oxoglutarate = (R)-3-hydroxy-2-oxo-4-phosphooxybutanoate + L-glutamate [RHEA:16573]
  Cofactors: pyridoxal 5'-phosphate

Pathway: pyridoxine 5'-phosphate biosynthesis (cofactor biosynthesis) in Schizosaccharomyces pombe (strain 972 / ATCC 24843) (Fission yeast).
